Candidate Homo sapiens genes, from OCR of the figure and alias matching: MT-CO2, CDC42, SRC, CASP9, BAD

Caption: VEGF signaling pathway in the target list of hsa-miR-181a-5p based on miRTarBase 4.0.Notes: hsa-miR-181a-5p can regulate the VEGF signaling pathway. VEGF is an important signaling protein involved in both vasculogenesis and angiogenesis. All members of the VEGF family stimulate cellular responses by binding to tyrosine kinase receptors (the VEGFRs) on the cell surface, causing them to dimerize and become activated through transphosphorylation. This triggers a signaling cascade that activates several signaling pathways, such as PI3K/Akt, Erk1/2, Smad, and Notch, and results in endothelial cell proliferation and migration. A number of studies have shown that VEGF and its associated proteins are aberrant in EC.– These proteins represent useful targets in the treatment of EC.Abbreviations: EC, endometrial cancer; VEGF, vascular endothelial growth factor.
Paper: Hsa-microRNA-181a is a regulator of a number of cancer genes and a biomarker for endometrial carcinoma in patients: a bioinformatic and clinical study and the therapeutic implication. Shuming He, et al. Drug Des Devel Ther. 2015;9:1103-1175. PMC4342183, F8
Pathway figure: VEGF signaling pathway in the target list of hsa-miR-181a-5p based on miRTarBase 4.0.Notes: hsa-miR-181a-5p can regulate the VEGF signaling pathway
